Protein: CD247 (CD247 molecule)
Species: Homo sapiens
Database: PhosphoSitePlus regulatory sites
Protein type: Membrane protein, integral; Receptor, misc.
UniProt: P20963

Modified sites with a known effect (6):
- Y72 phosphorylation: QQGQNQLyNELNLGR | domain ITAM | function: phosphorylation | note: required for ERK phosphorylation after SDF1a treatment | PMID 16919488
- Y83 phosphorylation: NLGRREEyDVLDKRR | domain ITAM | process: carcinogenesis, inhibited; signaling pathway regulation | PMID 30131370
- Y111 phosphorylation: KNPQEGLyNELQKDK | domain ITAM | function: intracellular localization | process: carcinogenesis, inhibited; signaling pathway regulation | PMID 18760640; 30131370
- Y123 phosphorylation: KDKMAEAySEIGMKG | domain ITAM | function: intracellular localization; phosphorylation | PMID 16919488; 18760640
- Y142 phosphorylation: GKGHDGLyQGLSTAT | domain ITAM | function: molecular association, regulation; intracellular localization; protein conformation; phosphorylation | process: carcinogenesis, inhibited; cell growth, induced; signaling pathway regulation | protein binding: PI4K2A (induced); SHC1 (induced) | note: induces T- cell activation | PMID 16337488; 16919488; 19229850; 23202272; 30131370; 33676898
- Y153 phosphorylation: STATKDTyDALHMQA | domain ITAM | function: molecular association, regulation | protein binding: PI4K2A (induced) | PMID 16337488
